# ssc-miR-218

Organism: Sus scrofa
Source: miRTarBase
Content: experimentally tested microRNA to target interactions; genes are those of the organism named

Repressed targets with strong evidence (1):
- SOCS3 (suppressor of cytokine signaling 3): Luciferase reporter assay, Western blotting, RNA-seq, Immunofluorescence, qRT-PCR; PMID 33887325
